L-Proline (cpd00129) in ModelSEED biochemistry

formula C5H9NO2, charge 0, mass 114.0; SMILES O=C([O-])[C@@H]1CCC[NH2+]1; InChIKey ONIBWKKTOPOVIA-BYPYZUCNSA-N

Synonyms: (2S)-pyrrolidinium-2-carboxylate; 2-Pyrrolidinecarboxylic acid; 2-pyrrolidinecarboxylic acid; L-pro; pro; prol; proline

KEGG C00148; MetaCyc PRO; ChEBI 60039; BiGG pro__L

Formed in:
- Ornithine => NH3 + L-Proline (rxn00471, EC 4.3.1.12)
- NADH + 2 H+ + 1-Pyrroline-5-carboxylate => NAD + L-Proline (rxn00929, EC 1.5.1.2)
- NADPH + 2 H+ + 1-Pyrroline-5-carboxylate => NADP + L-Proline (rxn00931, EC 1.5.1.2)
- H2O [inside] + ATP [inside] + L-Proline [outside] => ADP [inside] + Phosphate [inside] + H+ [inside] + L-Proline [inside] (rxn05165, EC 3.6.3.22)
- L-Proline [outside] + Na+ [outside] <=> L-Proline [inside] + Na+ [inside] (rxn05221)
- H+ [outside] + L-Proline [outside] <=> H+ [inside] + L-Proline [inside] (rxn05638)
- H2O => L-Proline (rxn05776, EC 3.4.11.5)
- H2O + L-Prolinylglycine => Glycine + 2 H+ + L-Proline (rxn08133, EC 3.4.11.2)
- H+ + FADH2 + 1-Pyrroline-5-carboxylate => FAD + L-Proline (rxn09188, EC 1.5.99.8)
- L-Proline [inside] <=> L-Proline [outside] (rxn09193)
- Proline [outside] <=> L-Proline [inside] (rxn11167)
- H+ [outside] + L-Proline [third compartment] <=> H+ [inside] + L-Proline [inside] (rxn12451)
- H2O + gly-pro-L <=> Glycine + L-Proline (rxn12638)
- L-Glutamate5-semialdehyde + FADH2 => H2O + FAD + L-Proline (rxn13895)
- H2O + L-Prolinamide <=> NH3 + L-Proline (rxn16493, EC 3.5.1.101)
- H2O + L-PROLYL-PEPTIDES <=> L-Proline + Peptides (rxn18036, EC 3.4.11.5)
- H2O + gly-pro => Glycine + L-Proline (rxn18042, EC 3.4.13.18)
- H2O + Dipeptides-With-Proline-Carboxy <=> L-Proline + Amino-Acids-20 (rxn18049, EC 3.4.13.9)
- H+ + monomethyl proline + Demethylated-methyl-acceptors <=> L-Proline + Methylated-methyl-acceptors (rxn20731)
- 3 H2O + 2 H+ + Ergotamine => L-Alanine + L-Phenylalanine + L-Proline + Lysergic acid (rxn21781)
- Ornithine => NH3 + L-Proline (rxn30080)
- L-Glutamate [outside] + L-Proline [inside] <=> L-Glutamate [inside] + L-Proline [outside] (rxn32502)
- H2O + Protein-With-N-Terminal-Pro <=> L-Proline + N-Terminal amino acid (rxn42878, EC 3.4.11.5)
- PPi + (L-prolyl)adenylate => ATP + L-Proline (rxn43042)
- 3 H+ + 1-Pyrroline-5-carboxylate + 2 e- <=> L-Proline (rxn43768)
- H2O + O2 + monomethyl proline => H2O2 + Formaldehyde + L-Proline (rxn44039, EC 1.5.3.-)
- NADH + 2 H+ + 3,4-Dihydro-2H-Pyrrole-2-carboxylate => NAD + L-Proline (rxn48882)
- NADPH + 2 H+ + 3,4-Dihydro-2H-Pyrrole-2-carboxylate => NADP + L-Proline (rxn48883)
- H2O + L-prolinylglycine => Glycine + L-Proline (rxn49848)
- 3 H+ [inside] + 1-Pyrroline-5-carboxylate [inside] + 2 e- [outside] <=> L-Proline [inside] (rxn59245)
Consumed in:
- NAD + L-Proline <=> NADH + 2 H+ + 1-Pyrroline-2-carboxylate (rxn00928, EC 1.5.1.1)
- NADP + L-Proline <=> NADPH + 2 H+ + 1-Pyrroline-2-carboxylate (rxn00930, EC 1.5.1.1, 1.5.1.21)
- O2 + 2-Oxoglutarate + L-Proline => CO2 + Succinate + trans-4-Hydroxy-L-proline (rxn00932, EC 1.14.11.2, 1.14.11.57)
- L-Proline <=> D-Proline (rxn00933, EC 5.1.1.4)
- 0.4928 L-Glutamate + 0.7723 Glycine + 0.5051 L-Alanine + 0.6114 L-Lysine + 0.2801 L-Aspartate + 0.3653 L-Arginine + 0.4928 L-Glutamine + 0.4091 L-Serine + 0.2145 L-Methionine + 0.1028 L-Tryptophan + 0.3329 L-Phenylalanine + 0.2097 L-Tyrosine + 0.1073 L-Cysteine + 0.6555 L-Leucine + 0.1546 L-Histidine + 0.3041 L-Proline + 0.2801 L-Asparagine + 0.5807 L-Valine + 0.3526 L-Threonine + 0.5107 L-Isoleucine <=> Protein (rxn05296)
- L-Proline + A <=> 1-Pyrroline-5-carboxylate + AH2 (rxn05947, EC 1.5.99.8)
- ATP + L-Proline + tRNA(Pro) <=> PPi + AMP + 2 H+ + L-Prolyl-tRNA(Pro) (rxn06445, EC 6.1.1.15)
- ATP + L-Proline <=> PPi + AMP + L-Prolyl-[pcp] (rxn07150)
- 430.6 ATP + 3.6 L-Glutamate + 9.2 Glycine + 8.6 L-Alanine + 7.2 L-Lysine + 3.1 L-Aspartate + 4.1 L-Arginine + 6.4 L-Glutamine + 5.1 L-Serine + 2.5 L-Methionine + 1.7 L-Tryptophan + 3.8 L-Phenylalanine + 2.7 L-Tyrosine + 3.4 L-Cysteine + 8.7 L-Leucine + 1.5 L-Histidine + 3.5 L-Proline + 5.9 L-Asparagine + 7.2 L-Valine + 5.6 L-Threonine + 6.1 L-Isoleucine <=> 430.6 ADP + 430.6 Phosphate + 100 PROT (rxn11295)
- ATP [inside] + L-Proline [outside] + tRNA(Pro) [outside] <=> PPi [inside] + AMP [inside] + 2 H+ [inside] + L-Prolyl-tRNA(Pro) [outside] (rxn13179)
- L-Proline + Ubiquinone-8 => H+ + 1-Pyrroline-5-carboxylate + Ubiquinol-8 (rxn13741, EC 1.5.1.2)
- O2 + 2-Oxoglutarate + L-Proline => CO2 + Succinate + cis-3-Hydroxy-L-proline (rxn16416, EC 1.14.11.28)
- O2 + 2-Oxoglutarate + L-Proline => CO2 + Succinate + trans-L-3-Hydroxyproline (rxn17064, EC 1.14.11.28)
- ATP + L-Proline + PRO-tRNAs <=> PPi + AMP + 2 H+ + Charged-PRO-tRNAs (rxn20616, EC 6.1.1.15)
- L-Proline + NAD-P-OR-NOP <=> 2 H+ + 1-Pyrroline-2-carboxylate + NADH-P-OR-NOP (rxn20646, EC 1.5.1.1, 1.5.1.49)
- L-Proline + NAD-P-OR-NOP <=> 2 H+ + 1-Pyrroline-5-carboxylate + NADH-P-OR-NOP (rxn20650, EC 1.5.1.2)
- ATP + L-Proline + Indoleacetate <=> PPi + AMP + H+ + IAA-Pro (rxn20908, EC 6.3.-.-)
- L-Proline + Acceptor <=> H+ + 1-Pyrroline-5-carboxylate + Donor-H2 (rxn24693, EC 1.5.99.8)
- 4 ATP + Ornithine + L-Leucine + L-Proline + L-Valine + (3R)-3-amino-4-phenylbutan-2-one-[NRPS-pcp] <=> 4 PPi + 4 AMP + 4 H+ + 5-amino-2-(2-{[1-(2-amino-3-phenylpropanoyl)pyrrolidin-2-yl]formamido}-3-methylbutanamido)-N-(5-methyl-2-oxohexan-3-yl)pentanamide-[acp] (rxn25765)
- 2 O2 + 2-Oxoglutarate + L-Proline => CO2 + Succinate + trans-4-Hydroxy-L-proline (rxn31415)
- 0.378 L-Glutamate + 0.74 Glycine + 0.624 L-Alanine + 0.38 L-Lysine + 0.417 L-Aspartate + 0.319 L-Arginine + 0.529 L-Serine + 0.372 L-Methionine + 0.272 L-Tryptophan + 0.336 L-Phenylalanine + 0.307 L-Tyrosine + 0.423 L-Leucine + 0.358 L-Histidine + 0.483 L-Proline + 0.474 L-Valine + 0.467 L-Threonine + 0.423 L-Isoleucine + 0.231 L-Cystine <=> Amino acid (rxn31586)
- 1.527 L-Glutamate + 0.044 Glycine + 1.153 L-Alanine + 5.7e-05 L-Lysine + 0.414 L-Aspartate + 0.096 L-Arginine + 0.612 L-Serine + 0.123 L-Methionine + 0.004 L-Tryptophan + 0.313 L-Phenylalanine + 0.244 L-Tyrosine + 1.509 L-Leucine + 0.091 L-Histidine + 0.762 L-Proline + 0.249 L-Valine + 0.175 L-Threonine + 0.464 L-Isoleucine + 0.031 L-Cystine <=> Protein (rxn31601)
- O2 + 2-Oxoglutarate + L-Proline <=> CO2 + Succinate + 4-hydroxyproline (rxn32280, EC 1.14.11.2)
- L-Proline <=> L-Proline_biomass (rxn34287)
- L-Proline + C15602 <=> 1-Pyrroline-5-carboxylate + p-Hydroquinone (rxn39286, EC 1.5.5.2)
- L-Proline + Ubiquinones <=> H+ + 1-Pyrroline-5-carboxylate + Ubiquinols (rxn40862, EC 1.5.5.2)
- ATP + L-Proline + PRO-tRNAs <=> PPi + AMP (rxn41196, EC 6.1.1.15)
- L-Proline + ETR-Quinones <=> H+ + 1-Pyrroline-5-carboxylate + ETR-Quinols (rxn41295)
- ATP + L-Proline + ACP <=> PPi + AMP + Peptidyl-Carrier-Protein-L-proline (rxn41986, EC 6.2.1.53)
- ATP + L-Proline + CPD-17919 <=> PPi + AMP + H+ + CPD-17920 (rxn42121)
- ATP + L-Proline + ACP <=> PPi + AMP + PltL-L-proline (rxn43689)
- ATP + L-Proline + ACP <=> PPi + AMP + Bmp1-L-proline (rxn44859)
- L-Alanine + L-Phenylalanine + H+ + L-Proline + Lysergic acid + Acceptor <=> 3 H2O + Ergotamine + Donor-H2 (rxn45262)
- 2 ATP + L-Tryptophan + L-Proline => 2 ADP + 2 Phosphate + 2 H+ + Brevianamide F (rxn46398)
- O2 + 2-Oxoglutarate + L-Proline => CO2 + Succinate + L-Hydroxyproline (rxn46612, EC 1.14.11.56)
- 3 ATP + 2 S-Adenosyl-L-methionine + Glycine + L-Proline + L-Valine + 4-MHA-THR-VAL-AcmD-Proteins <=> 3 ADP + 3 Phosphate + 2 S-Adenosyl-homocysteine + 5 H+ + ACP + 3-hydroxy-4-methyl-anthranilate pentapeptide lactone (rxn46871)
- ATP + L-Proline + ACP <=> PPi + AMP + PigG-L-proline (rxn47414)
- ATP + L-Proline + holo-[peptidyl-carrier protein] <=> PPi + AMP + L-prolyl-[peptidyl-carrier protein] (rxn48700)
- L-Proline + a_quinone <=> H+ + 1-Pyrroline-5-carboxylate + a quinol (rxn49572)
- 2 ATP + L-Tryptophan + L-Proline => 2 PPi + 2 AMP + 2 H+ + Brevianamide F (rxn50445)
- L-Proline + a ubiquinone <=> H+ + 1-Pyrroline-5-carboxylate + a ubiquinol (rxn51544)
- ATP + L-Proline <=> PPi + 3'-L-prolyl-AMP (rxn54065)
- 2 ATP + NADPH + L-Tryptophan + L-Proline => H2O + NADP + 2 PPi + 2 AMP + H+ + (S)-3-(indol-3-ylmethyl)-6,7,8,8a-tetrahydropyrrolo[1,2-a]pyrazin-1-one (rxn55230)
- ATP + L-Proline + a holo-[RedO prolyl-carrier protein] <=> PPi + AMP + an L-prolyl-[RedO prolyl-carrier protein] (rxn57766)
- ATP + L-Proline + a holo-PCP domain within [AprL NRPS] <=> PPi + AMP + L-prolyl-[PCP domain within AprLK NRPS] (rxn58270)
- ATP + L-Proline + a holo-[CloN5 prolyl-carrier protein] <=> PPi + AMP (rxn58296)
- L-Proline [inside] + ETR-Quinones [outside] <=> H+ [inside] + 1-Pyrroline-5-carboxylate [inside] + ETR-Quinols [outside] (rxn58625)
- L-Proline [inside] + Ubiquinones [outside] <=> H+ [inside] + 1-Pyrroline-5-carboxylate [inside] + Ubiquinols [outside] (rxn58631)